MNXR156769: Exchange of GlnHisLys

Reaction: Gln-His-Lys (MNXM744707) [side 1] = Gln-His-Lys (MNXM744707) [side 2]
Mass and charge balanced. Transport between compartments.

The same reaction in each source database:
- BiGG EX_glnhislys_e (Exchange of GlnHisLys): Glutaminyl-Histidyl-Lysine [model boundary] = Glutaminyl-Histidyl-Lysine [extracellular]
